Organism: Leptospira biflexa serovar Patoc (strain Patoc 1 / Ames)

Sub-pathway: succinate from succinyl-CoA (ligase route)
Step 1 of 1: Succinate--CoA ligase [ADP-forming] subunit beta, gene sucC (LBF_2003), UniProt B0SAP0, EC 6.2.1.5
  succinyl-CoA + ADP + phosphate => succinate + ATP + CoA [RHEA:17661]
  succinyl-CoA + GDP + phosphate => GTP + succinate + CoA [RHEA:22120]
  Cofactors: Mg(2+)
  Evidence for the pathway: by sequence model

Pathway: tricarboxylic acid cycle (carbohydrate metabolism) in Leptospira biflexa serovar Patoc (strain Patoc 1 / Ames).
